14-methyl-3-hydroxy-pentadecanoyl-ACP (cpd11567) in ModelSEED biochemistry

formula C27H51N2O9PRS, charge -1, mass 611.0

Formed in:
- NADPH + H+ + 14-methyl-3-oxo-pentadecanoyl-ACP <=> NADP + 14-methyl-3-hydroxy-pentadecanoyl-ACP (rxn05430, EC 1.1.1.0)
Consumed in:
- 14-methyl-3-hydroxy-pentadecanoyl-ACP <=> H2O + 14-methyl-trans-pentadec-2-enoyl-ACP (rxn05431, EC 4.2.1.0)